Ndufaf8 (MGI:MGI:1913676)
GO-CAM causal activity model. Organism: Mus musculus.

Annotated activities:
- Ndufaf8 has no recorded molecular function [GO_REF:0000015]
Other statements:
- Ndufaf8 (located in mitochondrion) [PMID 18614015]